Pathway figure: Coelimination and Survival in Gene Network Evolution: Dismantling the RA-Signaling in a Chordate
Paper: Coelimination and Survival in Gene Network Evolution: Dismantling the RA-Signaling in a Chordate. Josep Martí-Solans, et al. Mol Biol Evol. 2016 Sep;33(9):2401-2416. PMC4989114, F10
Text mining of the figure suggests these Homo sapiens genes: RDH16, RDH10, BCO1

Caption: Functional biased pattern of gene loss by coelimination of genes of the retinoic acid metabolic gene network (RA-MGN). The losses of the genes Rdh10, Rdh16, Bco1, Aldh1a, and Cyp26 occurred in a context of low mutational robustness with no compensatory rerouting for the synthesis of atRA by any alternative pathway, and likely in an scenario of regressive evolution in which the loss of RA-signaling and its nuclear receptor genes (e.g., RAR, PPAR) did not imply major phenotypic changes related to RA-target genes, such as Hox1 that show the same expression pattern in Oikopleura dioica and ascidians.
